Schematic representation shows the potential mechanism of Sevo-mediated anti-proliferation and anti-invasion roles in hepatocellular carcinoma cells
Sevoflurane inhibits the proliferation and invasion of hepatocellular carcinoma cells through regulating the PTEN/Akt/GSK-3β/β-catenin signaling pathway by downregulating miR-25-3p. Yinghao Cao, et al. Int J Mol Med. 2020 Jul;46(1):97-106. PMC7255470, Figure 7

Schematic representation shows the potential mechanism of Sevo-mediated anti-proliferation and anti-invasion roles in hepatocellular carcinoma cells. Sevo inhibits the PTEN/Akt/GSK-3β/β-catenin signaling pathway, leading to decreased migration and invasion via regulating miR-25-3p in HCCLM3 and Huh7 cells. Sevo, sevoflurane; miR/miRNA, microRNA; PTEN, phosphatidylinositol 3,4,5-trisphosphate 3-phosphatase and dual-specificity protein phosphatase PTEN; GSK, glycogen synthase kinase; Akt, protein kinase B.

Possible Homo sapiens genes, matched automatically to the figure's text: PTEN, GSK3B, CTNNB1
